Automatic matches of the figure's words to Homo sapiens gene names (unchecked): RNF8, TAB2, TAB1

Caption: Tax hijacks the ubiquitin E3 ligase, ring finger protein 8 (RNF8) and E2 conjugating enzyme UBC13: Uev1A/Uev2 to activate transforming growth factor beta (TGFβ)-activated kinase 1 (TAK1), I kappa B kinase (IKK), canonical NF-κB and other signaling pathways. (A) Tax directly interacts with and stimulates RNF8 and Ubc13:Uev1A/2 to assemble long lysine 63-linked polyubiquitin (K63-pUb) chains, which then serve as the signaling scaffolds for K63-pUb-binding TAK1 and IKK to convene and become activated. As NF-κB essential modulator (NEMO) interacts weakly with K63-pUb chains, the direct interaction between Tax and NEMO may mediate IKK recruitment to and activation by TAK1. (B) The Tax-RNF8 signaling axis drives increased assembly of K63-linked polyubiquitin chains, which activate TAK1. TAK1, in turn, signals the activation of MKKs and IKK, and downstream p38 kinase, c-Jun N-terminal kinase (JNK), mammalian target of rapamycin (mTOR), and the canonical NF-κB pathway. The misappropriation and aberrant activation of RNF8 and the increased assembly of K63-linked polyubiquitin chains may sequester key mediators of DNA damage repair and cytokinesis to induce genomic instability in the forms of DNA double-strand breaks (DSBs) and chromosome aneuploidy.
Paper: HTLV-1 Infection and Adult T-Cell Leukemia/Lymphoma—A Tale of Two Proteins: Tax and HBZ. Chou-Zen Giam, et al. Viruses. 2016 Jun;8(6):161. PMC4926181, F2
Pathway figure: HTLV-1 Infection and Adult T-Cell Leukemia/Lymphoma—A Tale of Two Proteins: Tax and HBZ
